# Protein farnesyltransferase complex
Organism: Homo sapiens
Complex Portal accession: CPX-2165
Also called: CAAX farnesyltransferase complex; FNTA-FNTB heterodimer; FNTA-FNTB complex; FTase complex; farnesyl-diphosphate:protein-cysteine farnesyltransferase
Assembly: Heterodimer.

Catalyzes the transfer of a 15-carbon lipid, the farnesyl moiety, from farnesyl pyrophosphate to a cysteine at the fourth position from the C-terminus of several proteins having the C-terminal sequence Cys-aliphatic-aliphatic-X (CaaX box). The hydrophobic farnesyl moiety aids membrane attachment of the target proteins which include many essential signal transduction proteins, including members of the Ras superfamily. Farnesylation is essential both for normal functioning of these proteins, and for the transforming activity of oncogenic mutants.

Properties: Consists of an alpha subunit thought to participate in a stable complex with the substrate and a beta subunit that binds the peptide substrate and a zinc ion. A Mg2+ ion is also required for its activity.

Gene Ontology: protein farnesylation (GO:0018343); protein farnesyltransferase activity (GO:0004660); protein farnesyltransferase complex (GO:0005965)

Components:
- FNTA (Protein farnesyltransferase/geranylgeranyltransferase type-1 subunit alpha, UniProt P49354), 1 copy
- FNTB (Protein farnesyltransferase subunit beta, UniProt P49356), 1 copy

EC: 2.5.1.58
Rhea reactions: RHEA:13345
Reactome: R-HSA-2530496
PDB structures: 3e37, 2iej, 2f0y, 2h6f, 2h6g, 2h6h, 2h6i, 1tn6, 1s63, 1sa4, 1mzc, 1ld7, 1ld8, 1jcq
ChEMBL targets: CHEMBL2094108
Evidence: physical interaction evidence used in manual assertion (ECO:0000353); intact:EBI-1039460